# YtrA - Bacillales

Organism: Bacillales
Source: RegPrecise 3
Regulator type: Transcription factor
Regulation mode: repressor
Genomes: Bacillus subtilis subsp. subtilis str. 168 (9 genes); Bacillus cereus ATCC 14579 (4 genes); Geobacillus kaustophilus HTA426 (3 genes); Bacillus licheniformis DSM 13 (5 genes); Bacillus pumilus SAFR-032 (5 genes); Bacillus amyloliquefaciens FZB42 (7 genes); Anoxybacillus flavithermus WK1 (3 genes)
Most common sites: TGTACTACATCAAATAATACA, TGTACTAATTGAAGTAATACA, TGTATTACATATAGTAGTACA, TGTACTATTAGTTATAGTACG, TGTACTACATCGAGTAATACA, TGTACTACATCAACTAATACA

Regulated gene orthologs, most conserved first:
- ytrA (Transcriptional regulator, GntR family): 7 of 7 genomes (BSU30460, BC4076, GK1620, BLi03185, BPUM_2677, RBAM_027400, Aflv_1397)
- ytrB (ABC-type multidrug transport system, ATPase component): 7 of 7 genomes (BSU30450, BC4077, GK1621, BLi03184, BPUM_2676, RBAM_027390, Aflv_1398)
- ytrC (ABC-type multidrug transport system, permease component): 7 of 7 genomes (BSU30440, BC4078, GK1622, BLi03183, BPUM_2675, RBAM_027380, Aflv_1399)
- ytrE (ABC transporter, ATP-binding protein): 4 of 7 genomes (BSU30420, BLi03182, BPUM_2674, RBAM_027350)
- ytrF (ABC transporter, permease protein): 4 of 7 genomes (BSU30410, BLi03181, BPUM_2673, RBAM_027340)
- ywoB (Putative integral inner membrane protein): 1 of 7 genomes (BSU36500)
- ywoC (Nicotinamidase/isochorismatase family protein): 1 of 7 genomes (BSU36490)
- ywoD (drug resistance transporter, EmrB/QacA family): 1 of 7 genomes (BSU36480)

Biological process: Ramoplanin resistance
Effector: Ramoplanin
Regulator family: GntR/Others
